Relations of Homo sapiens PECR in Recon X, through Pathway Commons
Pathway Commons derived these pairs by rule from the database's reactions. Any PMIDs belong to those reactions, and may not test the pair.

PECR catalyses a step that follows the step catalysed by ACAA1 [PMID 4452359, 6137188, 7567999, 7834997, 8962082, 11750882]; ACAA2 [PMID 4452359, 6137188, 7567999, 7834997, 8962082, 11750882]; ADH1A [PMID 4436331, 8460164, 9639574, 15845418, 16600197]; ADH1B [PMID 4436331, 8460164, 9639574, 15845418, 16600197]; ADH1C [PMID 4436331, 8460164, 9639574, 15845418, 16600197]; ADH4 [PMID 4436331, 8460164, 9639574, 15845418, 16600197]; ADH5 [PMID 4436331, 8460164, 9639574, 15845418, 16600197]; ADH6 [PMID 4436331, 8460164, 9639574, 15845418, 16600197]; ADH7 [PMID 4436331, 8460164, 9639574, 15845418, 16600197]; ALDH1B1 [PMID 4452359, 6137188, 7567999, 7834997, 8962082, 11750882]; ALDH2 [PMID 4452359, 6137188, 7567999, 7834997, 8962082, 11750882]; ALDH3A2 [PMID 4452359, 6137188, 7567999, 7834997, 8962082, 11750882]; ALDH7A1 [PMID 4452359, 6137188, 7567999, 7834997, 8962082, 11750882]; ALDH9A1 [PMID 4452359, 6137188, 7567999, 7834997, 8962082, 11750882]; CROT [PMID 6137188, 8962082]; DCK [PMID 170276, 216417, 2537226, 6189823, 6252205, 6285247 and 3 more]; ECHS1 [PMID 4452359, 6137188, 7567999, 7834997, 8962082, 11750882]; ENTPD1 [PMID 31912, 237878, 4380255, 8981046, 9621574, 9639574 and 4 more]; ENTPD2 [PMID 31912, 237878, 4380255, 8981046, 9621574, 9639574 and 4 more]; ENTPD3 [PMID 31912, 237878, 4380255, 8981046, 9621574, 9639574 and 4 more]; ENTPD8 [PMID 31912, 237878, 4380255, 8981046, 9621574, 9639574 and 4 more]; ESD [PMID 4436331, 8460164, 9639574, 15845418, 16600197]; FASN [PMID 4452359, 6137188, 7567999, 7834997, 8962082, 11750882 and 2 more]; GLYCTK [PMID 4452359, 4561013, 6137188, 7567999, 7834997, 8962082 and 2 more]; GPX2 [PMID 9639574, 15802613, 15845418, 16600197, 17015272, 17015273].
PECR catalyses a step that follows the step catalysed by GPX4 [PMID 9639574, 12427732, 15802613, 15845418, 16600197, 17015272 and 1 more]; GSR [PMID 31912, 237878, 4380255, 8981046, 9621574, 9639574 and 6 more]; GSS [PMID 9639574, 15845418, 16600197]; GSTK1 [PMID 8244977, 9380738, 9639574, 9705753, 9755286, 10409626 and 3 more]; GSTZ1 [PMID 8244977, 9380738, 9639574, 9705753, 9755286, 10409626 and 3 more]; HADH [PMID 4452359, 6137188, 7567999, 7834997, 8962082, 11750882]; HADHB [PMID 4452359, 6137188, 7567999, 7834997, 8962082, 11750882]; HAGH [PMID 8550579, 9639574, 15117945, 15845418, 16600197]; HSD17B10 [PMID 4452359, 6137188, 7567999, 7834997, 8962082, 11750882]; HSD17B4 [PMID 4452359, 6137188, 7567999, 7834997, 8962082, 11750882]; MGST1 [PMID 8244977, 9380738, 9639574, 9705753, 9755286, 10409626 and 3 more]; MYO5B [PMID 4452359, 6137188, 7567999, 7834997, 8962082, 11750882]; NME1 [PMID 1968061, 3511062, 9639574, 15845418, 16600197]; NME1-NME2 [PMID 1968061, 3511062, 9639574, 15845418, 16600197]; NME2 [PMID 1968061, 3511062, 9639574, 15845418, 16600197]; NME3 [PMID 1968061, 3511062, 9639574, 15845418, 16600197]; NME4 [PMID 1968061, 3511062, 9639574, 15845418, 16600197]; NME5 [PMID 1968061, 3511062, 9639574, 15845418, 16600197]; NME6 [PMID 1968061, 3511062, 9639574, 15845418, 16600197]; NME7 [PMID 1968061, 3511062, 9639574, 15845418, 16600197]; OLAH [PMID 4452359, 6137188, 7567999, 7834997, 8962082, 9159116 and 1 more]; PKLR [PMID 1968061, 3511062, 9639574, 15845418, 16600197]; PKM [PMID 1968061, 3511062, 9639574, 15845418, 16600197]; PRDX3 [PMID 9639574, 12427732, 15845418, 16600197]; SLC7A9 [PMID 9639574, 11076394, 11076396, 14579113, 15845418, 16600197].
PECR catalyses a step that follows the step catalysed by TUBA8 [PMID 4452359, 6137188, 7567999, 7834997, 8962082, 11750882].
PECR catalyses a step that precedes the step catalysed by ACAA1 [PMID 4452359, 6137188, 7567999, 7834997, 8962082, 11750882]; ACAA2 [PMID 4452359, 6137188, 7567999, 7834997, 8962082, 11750882]; ADH1A [PMID 4436331, 8460164, 9639574, 15845418, 16600197]; ADH1B [PMID 4436331, 8460164, 9639574, 15845418, 16600197]; ADH1C [PMID 4436331, 8460164, 9639574, 15845418, 16600197]; ADH4 [PMID 4436331, 8460164, 9639574, 15845418, 16600197]; ADH5 [PMID 4436331, 8460164, 9639574, 15845418, 16600197]; ADH6 [PMID 4436331, 8460164, 9639574, 15845418, 16600197]; ADH7 [PMID 4436331, 8460164, 9639574, 15845418, 16600197]; ALDH1B1 [PMID 4452359, 6137188, 7567999, 7834997, 8962082, 11750882]; ALDH2 [PMID 4452359, 6137188, 7567999, 7834997, 8962082, 11750882]; ALDH3A2 [PMID 4452359, 6137188, 7567999, 7834997, 8962082, 11750882]; ALDH7A1 [PMID 4452359, 6137188, 7567999, 7834997, 8962082, 11750882]; ALDH9A1 [PMID 4452359, 6137188, 7567999, 7834997, 8962082, 11750882]; CROT [PMID 6137188, 8962082]; ECHS1 [PMID 4452359, 6137188, 7567999, 7834997, 8962082, 11750882]; ENTPD1 [PMID 31912, 237878, 4380255, 8981046, 9621574, 9639574 and 4 more]; ENTPD2 [PMID 31912, 237878, 4380255, 8981046, 9621574, 9639574 and 4 more]; ENTPD3 [PMID 31912, 237878, 4380255, 8981046, 9621574, 9639574 and 4 more]; ENTPD8 [PMID 31912, 237878, 4380255, 8981046, 9621574, 9639574 and 4 more]; ESD [PMID 4436331, 8460164, 9639574, 15845418, 16600197]; FASN [PMID 4452359, 6137188, 7567999, 7834997, 8962082, 11750882 and 2 more]; GGT1 [PMID 9639574, 15469854, 15845418, 16600197]; GLO1 [PMID 7684374, 8449929, 9639574, 15845418, 16600197]; GLYCTK [PMID 220505, 4452359, 5671058, 6137188, 7567999, 7834997 and 2 more].
PECR catalyses a step that precedes the step catalysed by GPX2 [PMID 9639574, 15802613, 15845418, 16600197, 17015272, 17015273]; GPX4 [PMID 9639574, 12427732, 15802613, 15845418, 16600197, 17015272 and 1 more]; GSR [PMID 31912, 237878, 4380255, 8981046, 9621574, 9639574 and 4 more]; GSTK1 [PMID 8244977, 9380738, 9639574, 9705753, 9755286, 10409626 and 3 more]; GSTZ1 [PMID 8244977, 9380738, 9639574, 9705753, 9755286, 10409626 and 3 more]; HADH [PMID 4452359, 6137188, 7567999, 7834997, 8962082, 11750882]; HADHB [PMID 4452359, 6137188, 7567999, 7834997, 8962082, 11750882]; HSD17B10 [PMID 4452359, 6137188, 7567999, 7834997, 8962082, 11750882]; HSD17B4 [PMID 4452359, 6137188, 7567999, 7834997, 8962082, 11750882]; MGST1 [PMID 8244977, 9380738, 9639574, 9705753, 9755286, 10409626 and 3 more]; MYO5B [PMID 4452359, 6137188, 7567999, 7834997, 8962082, 11750882]; NME1 [PMID 1968061, 3511062, 9639574, 15845418, 16600197]; NME1-NME2 [PMID 1968061, 3511062, 9639574, 15845418, 16600197]; NME2 [PMID 1968061, 3511062, 9639574, 15845418, 16600197]; NME3 [PMID 1968061, 3511062, 9639574, 15845418, 16600197]; NME4 [PMID 1968061, 3511062, 9639574, 15845418, 16600197]; NME5 [PMID 1968061, 3511062, 9639574, 15845418, 16600197]; NME6 [PMID 1968061, 3511062, 9639574, 15845418, 16600197]; NME7 [PMID 1968061, 3511062, 9639574, 15845418, 16600197]; OLAH [PMID 4452359, 6137188, 7567999, 7834997, 8962082, 9159116 and 1 more]; PKLR [PMID 1968061, 3511062, 9639574, 15845418, 16600197]; PKM [PMID 1968061, 3511062, 9639574, 15845418, 16600197]; PRDX3 [PMID 9639574, 12427732, 15845418, 16600197]; SLC7A9 [PMID 9639574, 11076394, 11076396, 14579113, 15845418, 16600197]; TUBA8 [PMID 4452359, 6137188, 7567999, 7834997, 8962082, 11750882].
PECR controls consumption of 3-Oxotetradecanoyl-[acp] [PMID 4452359, 6137188, 7567999, 7834997, 8962082, 11750882]; Butyryl-[acp]; D-glycerate [PMID 216417, 2537226, 6252205, 16753811]; L-xylulose [PMID 13373783]; acetoacetyl-[acp] [PMID 4452359, 6137188, 7567999, 7834997, 8962082, 11750882]; carboxyacetyl-[acyl-carrier protein] [PMID 4452359, 6137188, 7567999, 7834997, 8962082, 11750882]; holo-[acyl-carrier protein] [PMID 4452359, 6137188, 7567999, 7834997, 8962082, 11750882]; xylitol [PMID 13373783].
PECR controls production of 3-Oxotetradecanoyl-[acp] [PMID 4452359, 6137188, 7567999, 7834997, 8962082, 11750882]; 3-phosphonato-D-glycerate(3-) [PMID 216417, 2537226, 6252205, 16753811]; Butyryl-[acp]; L-xylulose [PMID 13373783]; acetoacetyl-[acp] [PMID 4452359, 6137188, 7567999, 7834997, 8962082, 11750882]; carboxyacetyl-[acyl-carrier protein] [PMID 4452359, 6137188, 7567999, 7834997, 8962082, 11750882]; holo-[acyl-carrier protein] [PMID 4452359, 6137188, 7567999, 7834997, 8962082, 11750882]; xylitol [PMID 13373783].
PECR controls transport of the chemical glutathionate(1-) [PMID 9639574, 15845418, 16600197].